Nafithromycin (INN)
KEGG drug D13243

[Properties]
- Formula: C42H62N6O11S
- Exact mass: 858.4197
- Mol weight: 859.04

[Efficacy]
- Antibacterial, Protein biosynthesis inhibitor

[Targets]
- 50S ribosomal subunit

[Class]
- Antibacterial
- DG01551  Macrolide antibiotic

[Classification]
- Anatomical Therapeutic Chemical (ATC) classification > J ANTIINFECTIVES FOR SYSTEMIC USE > J01 ANTIBACTERIALS FOR SYSTEMIC USE > J01F MACROLIDES, LINCOSAMIDES AND STREPTOGRAMINS > J01FA Macrolides > J01FA17 Nafithromycin
- Drug groups > Antibacterial > DG01551  Macrolide antibiotic
- Antimicrobials > Antibacterials > Protein biosynthesis inhibitor > Macrolide

[Comment]
- ATC code: J01FA17

[Cross-references]
- CAS: 1691240-78-4
- PubChem: 523033194
